# 4-ethylphenol:NAD+ 7-oxidoreductase
KEGG reaction R13705

Equation
4-Ethylphenol + NAD+ <=> 4-Hydroxystyrene + NADH + H+
